Reaction: thiamin hydrolase
KEGG reaction R02133

Equation
Thiamine + H2O <=> 4-Amino-5-hydroxymethyl-2-methylpyrimidine + 5-(2-Hydroxyethyl)-4-methylthiazole + H+

Compounds
  H2O (C00001, H2O)
  H+ (C00080, H)
  Thiamine (C00378, C12H17N4OS)
  4-Amino-5-hydroxymethyl-2-methylpyrimidine (C01279, C6H9N3O)
  5-(2-Hydroxyethyl)-4-methylthiazole (C04294, C6H9NOS)

Substrate-product pairs
  Thiamine / 5-(2-Hydroxyethyl)-4-methylthiazole (RC00224)
  Thiamine / 4-Amino-5-hydroxymethyl-2-methylpyrimidine (RC00652)

Pathways
  Thiamine metabolism (map00730)
  Metabolic pathways (map01100)
  Biosynthesis of cofactors (map01240)

Enzymes
  aminopyrimidine aminohydrolase (EC 3.5.99.2)

Orthologs
  hydroxymethylpyrimidine/phosphomethylpyrimidine kinase / thiaminase (THI20, K00877): budding yeast THI20, THI21
  thiaminase (transcriptional activator TenA) (tenA, K03707)

Cross-references
  RHEA: 17512
